Patent blue
KEGG compound C13725
Also called: Blue VRS

Properties:
- Formula: C27H31N2O6S2. Na
- Exact mass: 566.1521
- Mol weight: 566.67

Cross-references:
- CAS: 129-17-9
- PubChem: 586314
- NIKKAJI: J5.421F
